Glycan: GD1a-Neu5Ac9Ac
KEGG glycan G02788
Also called: (Gal)2 (GalNAc)1 (Glc)1 (Neu5Ac9Ac)2 (Cer)1

Properties:
- Mass: 1356.2 (Cer)
- Composition: (Gal)2 (GalNAc)1 (Glc)1 (Neu5Ac9Ac)2 (Cer)1

Cross-references:
- CCSD
- GlyTouCan: G30681ZA
- JCGGDB: JCGG-STR024793
